N,N-Dimethylsphing-4-enine
KEGG compound C13914

Properties:
* Formula: C20H41NO2
* Exact mass: 327.3137
* Mol weight: 327.545

Classification:
* Lipids > SP  Sphingolipids > SP01 Sphingoid bases > SP0107 N-methylated sphingoid bases

Cross-references:
* PubChem: 854158
* ChEBI: 78759
* LIPIDMAPS: LMSP01070001
* 3DMET: B04609
* NIKKAJI: J778.709J
